CEBPB
Type: protein
Organism: Homo sapiens
Identifier: P17676
Protein name: CCAAT/enhancer-binding protein beta

Curated causal relations that act on it:
- 3-isobutyl-1-methyl-7H-xanthine (small molecule) up-regulates CEBPB (indirect).
  Evidence (PMID 8754811; Homo sapiens): The differentiation of 3t3 preadipocytes into adipocytes is accompanied by a transient induction of c/ebpbeta and c/ebpdelta expression in response to treatment of the cells with methylisobutylxanthine (mix) and dexamethasone (dex), respectively
  Evidence (PMID 11279134; Homo sapiens): The differentiation of 3t3-l1 preadipocytes is regulated in part by a cascade of transcriptional events involving activation of the ccaat/enhancer-binding proteins (c/ebps) and peroxisome proliferator-activated receptor gamma (ppargamma) by dexamethasone (dex), 3-isobutyl-1-methylxanthine (mix), and insulin
- 3-isobutyl-1-methylxanthine (chemical) increases the expression of CEBPB (indirect).
  Evidence (PMID 8754811; Homo sapiens): The differentiation of 3t3 preadipocytes into adipocytes is accompanied by a transient induction of c/ebpbeta and c/ebpdelta expression in response to treatment of the cells with methylisobutylxanthine (mix) and dexamethasone (dex), respectively
- 3-isobutyl-1-methylxanthine (chemical) up-regulates CEBPB (indirect).
  Evidence (PMID 11279134; Homo sapiens): The differentiation of 3t3-l1 preadipocytes is regulated in part by a cascade of transcriptional events involving activation of the ccaat/enhancer-binding proteins (c/ebps) and peroxisome proliferator-activated receptor gamma (ppargamma) by dexamethasone (dex), 3-isobutyl-1-methylxanthine (mix), and insulin
- INS (Insulin) up-regulates CEBPB (indirect).
  Evidence (PMID 11279134; Mus musculus, 3T3-L1 cell): The differentiation of 3t3-l1 preadipocytes is regulated in part by a cascade of transcriptional events involving activation of the ccaat/enhancer-binding proteins (c/ebps) and peroxisome proliferator-activated receptor gamma (ppargamma) by dexamethasone (dex), 3-isobutyl-1-methylxanthine (mix), and insulin
- dexamethasone (chemical) up-regulates CEBPB (indirect).
  Evidence (PMID 11279134; Homo sapiens): The differentiation of 3t3-l1 preadipocytes is regulated in part by a cascade of transcriptional events involving activation of the ccaat/enhancer-binding proteins (c/ebps) and peroxisome proliferator-activated receptor gamma (ppargamma) by dexamethasone (dex), 3-isobutyl-1-methylxanthine (mix), and insulin
- NR3C1 (Glucocorticoid receptor) up-regulates the activity of CEBPB by binding.
  Evidence (PMID 9428795; Rattus norvegicus): We have shown that one of the functions of the GR to activate transcription of the AGP gene is to recruit C/EBPbeta and to maintain it bound at its target DNA sequences (SRU)
  Evidence (PMID 11279134; Mus musculus, 3T3-L1 cell): The differentiation of 3T3-L1 preadipocytes is regulated in part by a cascade of transcriptional events involving activation of the CCAAT/enhancer-binding proteins (C/EBPs) and peroxisome proliferator-activated receptor gamma (PPARgamma) by dexamethasone (DEX), 3-isobutyl-1-methylxanthine (MIX), and insulin
- SMAD1/4 (complex: SMAD4, SMAD1) up-regulates the activity of CEBPB by binding.
  Evidence (PMID 18854943; Homo sapiens): This Smad1/4 complex can directly interact with Shn-2 and C/EBP a on the PPAR g promoter thus, resulting in the transcriptional activation of PPAR g
- ABL1 (Tyrosine-protein kinase ABL1) up-regulates CEBPB by phosphorylation at Tyr78 (RAIDFSPyLEPLGAP).
  Evidence (PMID 19563810; Homo sapiens, HEK-293 cell): The y79 amino acid residue of c/ebpbeta was phosphorylated by c-abl or arg. The phosphorylation of c/ebpbeta resulted in an increased c/ebpbeta stability and a potentiation of c/ebpbeta transcription activation activity in cells
- ABL2 (Tyrosine-protein kinase ABL2) up-regulates CEBPB by phosphorylation at Tyr78 (RAIDFSPyLEPLGAP).
  Evidence (PMID 19563810; Homo sapiens, HEK-293 cell): The y79 amino acid residue of c/ebpbeta was phosphorylated by c-abl or arg. The phosphorylation of c/ebpbeta resulted in an increased c/ebpbeta stability and a potentiation of c/ebpbeta transcription activation activity in cells
- CAMK2A (Calcium/calmodulin-dependent protein kinase type II subunit alpha) up-regulates the activity of CEBPB by phosphorylation at Ser325 (EQLSRELsTLRNLFK).
  Evidence (PMID 1314426; in vitro): These studies implicate Ser276 of CIEBPP as the major in vim phosphorylation site for CaMKII.   Phosphorylation of serine at position 276 within the leucine zipper of C/EBP beta appeared to confer calcium-regulated transcriptional stimulation of a promoter that contained binding sites for C/EBP beta.
- CDK2 (Cyclin-dependent kinase 2) up-regulates CEBPB by phosphorylation at Thr235 (SSSSPPGtPSPADAK); acting in CyclinA2/CDK2.
  Evidence (PMID 22369944; Homo sapiens): Mass spectrometric analysis revealed that cdk2/cyclina phosphorylates c/ebpbeta on thr(188) and is required for phosphorylation (on ser(184) or thr(179)) of c/ebpbeta by gsk3beta and maintenance of dna binding activity.
  Evidence (PMID 17601773; Homo sapiens): Mass spectrometric analysis revealed that cdk2/cyclina phosphorylates c/ebpbeta on thr(188) and is required for phosphorylation (on ser(184) or thr(179)) of c/ebpbeta by gsk3beta and maintenance of dna binding activity.
- CyclinA2/CDK2 (complex: CCNA2, CDK2) up-regulates CEBPB by phosphorylation at Thr235 (SSSSPPGtPSPADAK).
  Evidence (PMID 22369944; Homo sapiens): Mass spectrometric analysis revealed that cdk2/cyclina phosphorylates c/ebpbeta on thr(188) and is required for phosphorylation (on ser(184) or thr(179)) of c/ebpbeta by gsk3beta and maintenance of dna binding activity.
  Evidence (PMID 17601773; Homo sapiens): Mass spectrometric analysis revealed that cdk2/cyclina phosphorylates c/ebpbeta on thr(188) and is required for phosphorylation (on ser(184) or thr(179)) of c/ebpbeta by gsk3beta and maintenance of dna binding activity.
- ERK1/2 (protein family: MAPK3, MAPK1) up-regulates the activity of CEBPB by phosphorylation at Thr235 (SSSSPPGtPSPADAK).
  Evidence (PMID 19723873; Homo sapiens, lung cancer cell): Phosphorylation of cebpb at thr(235) peaked at 16 hours in il-1beta-stimulated cells. The mek inhibitor u0126 inhibited this phosphorylation and reduced mmp-1 gene induction.
- GSK3B (Glycogen synthase kinase-3 beta) up-regulates the activity of CEBPB by phosphorylation at Thr235 (SSSSPPGtPSPADAK).
  Evidence (PMID 22355693; Mus musculus, 3T3-F442A cell): We found that expression of srebf1a depended on GSK3β activity and that GSK3β activity was necessary for C/EBPβ phosphorylation at Thr188
- GSK3B (Glycogen synthase kinase-3 beta) up-regulates CEBPB by phosphorylation at Ser231 (LSTSSSSsPPGTPSP), Thr226 (GSSGSLStSSSSSPP); target modified by phosphorylation:Ser237.
  Evidence (PMID 22369944; Homo sapiens): However, the acquisition of dna binding and transactivation capacity of c/ebpbeta is delayed until further phosphorylation (on ser(184) or thr(179)) by gsk3beta occurs.
  Evidence (PMID 17601773; Homo sapiens): Mass spectrometric analysis revealed that cdk2/cyclinA phosphorylates C/EBPbeta on Thr(188) and is required for phosphorylation (on Ser(184) or Thr(179)) of C/EBPbeta by GSK3beta and maintenance of DNA binding activity. However, the acquisition of dna binding and transactivation capacity of c/ebpbeta is delayed until further phosphorylation (on ser(184) or thr(179)) by gsk3beta occurs.
- Gbeta (protein family: GNB5, GNB3, GNB1, GNB2, GNB4) up-regulates CEBPB by phosphorylation.
  Evidence (PMID 19327116; Homo sapiens, macrophage; inferred from 70% family members): Thr235 phosphorylation occurs in nuclei of differentiated macrophages, but not in monocytes.
- MAPK1 (Mitogen-activated protein kinase 1) up-regulates CEBPB by phosphorylation at Thr235 (SSSSPPGtPSPADAK).
  Evidence (PMID 19723873; Homo sapiens): Phosphorylation of cebpb at thr(235) peaked at 16 hours in il-1beta-stimulated cells. The mek inhibitor u0126 inhibited this phosphorylation and reduced mmp-1 gene induction.
- MAPK3 (Mitogen-activated protein kinase 3) up-regulates CEBPB by phosphorylation at Thr235 (SSSSPPGtPSPADAK).
  Evidence (PMID 19327116; Homo sapiens): Thr235 phosphorylation occurs in nuclei of differentiated macrophages, but not in monocytes.
- PAK4 (Serine/threonine-protein kinase PAK 4) up-regulates the activity of CEBPB by phosphorylation at Thr235 (SSSSPPGtPSPADAK).
  Evidence (PMID 30808546; Homo sapiens): Importantly, we found that PAK4 enhanced CEBPB phosphorylation on Thr 235. In summary, we showed that PAK4 mediated CEBPB activation upregulated CLDN4 expression to promote breast cancer cell migration and invasion.
- RPS6KA1 (Ribosomal protein S6 kinase alpha-1) up-regulates the activity of CEBPB by phosphorylation.
  Evidence (PMID 22068162; Homo sapiens): 13 The data presented support previous findings that C/EBPbeta can be a molecular target of RSK1, 16 but provide the first indication that RSK1 can phosphorylate and activate C/EBPbeta to mediate the IL-6 signalling events in cholangiocarcinoma. As mentioned above, RSK1 has been shown to activate C/EBPbeta in hepatic stellate cells in an experimental model of liver fibrosis.
- CREB1 (Cyclic AMP-responsive element-binding protein 1) increases the expression of CEBPB by transcriptional regulation (indirect).
  Evidence (PMID 14593102; Mus musculus, MEF cell): Expression of constitutively active CREB strongly activated C/EBPbeta promoter-reporter genes, induced expression of endogenous C/EBPbeta, and caused adipogenesis in the absence of the hormonal inducers normally required
- EGR2 (E3 SUMO-protein ligase EGR2) increases the expression of CEBPB by transcriptional regulation.
  Evidence (PMID 16054051; Homo sapiens): Ectopic expression of krox20 can transactivate the c/ebpbeta promoter and increase c/ebpbeta gene expression in 3t3-l1 preadipocytes
- NR3C1 (Glucocorticoid receptor) increases the expression of CEBPB by transcriptional regulation (indirect).
  Evidence (PMID 27777311; Mus musculus, preadipocyte cell line): We show that in addition, DEX-bound GR directly promotes the expression of adipogenic TFs, including C/EBPβ, Klf5, Klf9, and C/EBPα.
- GATA3 (Trans-acting T-cell-specific transcription factor GATA-3) down-regulates CEBPB by binding.
  Evidence (PMID 15632071; Mus musculus): In the present study, we demonstrate that both gata-2 and gata-3 form protein complexes with ccaat/enhancer binding protein alpha (c/ebpalpha) and c/ebpbeta, members of a family of transcription factors that are integral to adipogenesis. []the interaction between gata and c/ebp factors is critical for the ability of gata to suppress adipocyte differentiation.
- KLHL9 (Kelch-like protein 9) destabilizes CEBPB by binding.
  Evidence (PMID 25303533; Homo sapiens, glioblastoma cell): KLHL9 mediates poly-ubiquitylation of C/EBPβ and C/EBPδ isoforms. We confirmed KLHL9 deletions in an independent cohort and showed that this protein is necessary for Cul3-ligase mediated ubiquitylation and proteasomal degradation of established MES-GBM MRs, C/EBPβ and C/EBPδ.
- SMAD3 (SMAD family member 3) down-regulates the activity of CEBPB by binding.
  Evidence (PMID 12524424; Mus musculus): Thus, repression of the activity of C/EBPs by Smad3/4 at C/EBP binding sites inhibited transcription from the PPAR2 and leptin promoters
- SMAD3/SMAD4 (complex: SMAD3, SMAD4) down-regulates the activity of CEBPB by binding.
  Evidence (PMID 12524424; Homo sapiens): C/EBPbeta and C/EBPdelta were found to physically interact with Smad3 and Smad4, and Smad3 cooperated with Smad4 and TGF-beta signaling to repress the transcriptional activity of C/EBPs.
- STK40 (Serine/threonine-protein kinase 40) destabilizes CEBPB by binding.
  Evidence (PMID 32795415; Mus musculus, microglia): The COP1-interacting protein STK40 (Durzynska et al., 2017), which was detected in c/EBPβ complexes from BMDMs (Figure 1B), also appeared to contribute to the suppression of c/EBPβ in microglia. Specifically, deletion of the STK40 pseudokinase increased the amount of c/EBPβ protein without increasing the amount of Cebpb mRNA
- Cullin 3-RBX1-Skp1 (complex: RBX1, SKP1, CUL3) destabilizes CEBPB by polyubiquitination.
  Evidence (PMID 25303533; Homo sapiens, glioblastoma cell): KLHL9 mediates poly-ubiquitylation of C/EBPβ and C/EBPδ isoforms. We confirmed KLHL9 deletions in an independent cohort and showed that this protein is necessary for Cul3-ligase mediated ubiquitylation and proteasomal degradation of established MES-GBM MRs, C/EBPβ and C/EBPδ.
- miR-155 (microRNA) down-regulates the quantity of CEBPB by post transcriptional regulation.
  Evidence (PMID 25477897; Homo sapiens): MiR-155 directly inhibits src homology 2 domaincontaining inositol-5-phosphatase (SHIP1) as well as CCAATenhancer-binding protein-beta (CEBP-β) to mediate leukemogenesis
- miR-155 (microRNA) represses the expression of CEBPB by post transcriptional regulation.
  Evidence (PMID 25477897; Homo sapiens): The down-regulation of miR-29b is thought to promote DNA hypermethylation in AML since miR-29b can directly target DNMT3A, DNMT3B, and Sp1 (a transcriptional regulator of DNMT3
- DDIT3 (DNA damage-inducible transcript 3 protein) down-regulates the quantity of CEBPB by transcriptional regulation.
  Evidence (PMID 7588595; Mus musculus): We find that expression of CHOP, a nuclear protein that dimerizes avidly with C/EBP isoforms alpha and beta and directs the resulting heterodimer away from classic C/EBP-binding sites, markedly inhibits this differentiation process.
- FLT3 (Receptor-type tyrosine-protein kinase FLT3) represses the expression of CEBPB by transcriptional regulation (indirect).
  Evidence (PMID 16146838): Oncogenic mutations of Flt3 also result in the activation of aberrant signaling pathways, including strong activation of STAT5, induction of STAT target genes, and repression of myeloid transcription factors c/EBP-3 and Pu.1.
- SMAD3/SMAD4 (complex: SMAD3, SMAD4) down-regulates the activity of CEBPB by transcriptional regulation.
  Evidence (PMID 17139329; Homo sapiens): Phosphorylation of receptor-regulated SMADs (for example, SMAD1 or SMAD3) stimulates dimer formation with SMAD4 and translocation to the nucleus, where the SMADs regulate the transcription of target gene SMAD3 binds to C/EBPs and inhibits their transcriptional activity, including their ability to transactivate the Pparg2 promoter
- SOX9 (Transcription factor SOX-9) represses the expression of CEBPB by transcriptional regulation (indirect).
  Evidence (PMID 19254573; Homo sapiens): Sox9 directly binds to the promoter regions of c/ebpbeta and c/ebpdelta to suppress their promoter activity, preventing adipocyte differentiation
- SOX9 (Transcription factor SOX-9) down-regulates CEBPB by transcriptional regulation (indirect).
  Evidence (PMID 19254573; Homo sapiens): Sox9 directly binds to the promoter regions of c/ebpbeta and c/ebpdelta to suppress their promoter activity, preventing adipocyte differentiation
- COP1 (E3 ubiquitin-protein ligase COP1) destabilizes CEBPB by ubiquitination.
  Evidence (PMID 32795415; Mus musculus, microglia): We show expression of c/EBPβ in microglia is regulated post-translationally by the ubiquitin ligase COP1 (also called RFWD2). In the absence of COP1, c/EBPβ accumulates rapidly and drives a potent pro-inflammatory and neurodegeneration-related gene program, evidenced by increased neurotoxicity in microglia-neuronal co-cultures.